Organism: Pectobacterium carotovorum subsp. carotovorum (strain PC1)

Sub-pathway: CDP-diacylglycerol from sn-glycerol 3-phosphate
Step 1 of 3: Glycerol-3-phosphate acyltransferase, gene plsB (PC1_0512), UniProt C6DKD0, EC 2.3.1.15
  sn-glycerol 3-phosphate + an acyl-CoA = a 1-acyl-sn-glycero-3-phosphate + CoA [RHEA:15325]
  Location: Cell inner membrane; Peripheral membrane protein; Cytoplasmic side
  Evidence for the pathway: by sequence model

Pathway: CDP-diacylglycerol biosynthesis (phospholipid metabolism) in Pectobacterium carotovorum subsp. carotovorum (strain PC1).
